ARPC4: innate immunity interactions
Curated in InnateDB. Organism: Homo sapiens.

RNF2 (RING1B) physically associates with ARPC4 (physical association). coimmunoprecipitation, epithelial cell, prostate gland, PMID 24457600